Curated chemical-gene interactions, Comparative Toxicogenomics Database
Organism: Homo sapiens

Effects on cell and tissue processes:
- the compound results in decreased cellular metabolic process, in MCF-7 Cells (PMID 26648332)
- the compound results in decreased cellular metabolic process, in Breast, Cell Line, Tumor (PMID 26648332)

Compound: ZINC3954010 (MeSH C000621024)
